Ortholog: ankyrin-repeat domain containg transcription coregulator AsaA
KEGG ortholog K23634
Symbol: ASAA

Functional classification
* KEGG Orthology (KO) > Not Included in Pathway or Brite > Unclassified: metabolism > Secondary metabolism

Cross-references
* COG: COG0666

References
* Lebar MD et al. Identification and functional analysis of the aspergillic acid gene cluster in Aspergillus flavus. Fungal Genet Biol 116:14-23 (2018) PMID:29674152
